PLCG1 (Homo sapiens): relations recorded in Recon X
The pairs below are inferred automatically from reactions and complexes. Any citations are for those, not for the pair itself.

PLCG1 catalyses a step that follows the step catalysed by CDIPT [PMID 1644792, 2167438, 2425833, 7607669, 7612006, 7633416 and 17 more]; INPP5B [PMID 1644792, 1718960, 2167438, 7607669, 7612006, 7633416 and 21 more]; INPP5E [PMID 1644792, 2167438, 7607669, 7612006, 7633416, 7721860 and 20 more]; OCRL [PMID 1644792, 2167438, 7607669, 7612006, 7633416, 7721860 and 20 more]; PI4K2A [PMID 164238, 1644792, 2167438, 7607669, 7612006, 7633416 and 23 more]; PI4KB [PMID 164238, 1644792, 2167438, 7607669, 7612006, 7633416 and 23 more]; PIP4K2A [PMID 164238, 1333955, 1644792, 2167438, 2538472, 2550068 and 42 more]; PIP4K2B [PMID 164238, 1333955, 1644792, 2167438, 2550068, 2841328 and 41 more]; PIP4K2C [PMID 164238, 1333955, 1644792, 2167438, 2550068, 2841328 and 41 more]; PIP5K1A [PMID 164238, 1319997, 1333955, 1644792, 1708307, 2167438 and 81 more]; PIP5K1B [PMID 164238, 1333955, 1644792, 1708307, 2167438, 2550068 and 74 more]; PIP5K1C [PMID 164238, 1333955, 1644792, 1708307, 2167438, 2550068 and 77 more]; PLD2 [PMID 1644792, 2167438, 3135804, 7607669, 7612006, 7633416 and 17 more]; SYNJ1 [PMID 1644792, 2167438, 7607669, 7612006, 7633416, 7721860 and 21 more]; SYNJ2 [PMID 1644792, 2167438, 7607669, 7612006, 7633416, 7721860 and 21 more].
PLCG1 catalyses a step that precedes the step catalysed by CEPT1 [PMID 1644792, 2167438, 7607669, 7612006, 7633416, 7789993 and 17 more]; CHPT1 [PMID 1644792, 2167438, 7607669, 7612006, 7633416, 7789993 and 16 more]; DGAT1 [PMID 1644792, 2167438, 7607669, 7612006, 7633416, 7789993 and 17 more]; DGAT2 [PMID 1644792, 2167438, 7607669, 7612006, 7633416, 7789993 and 17 more]; DGKA [PMID 1333955, 1644792, 2167438, 2175712, 2550068, 2841328 and 32 more]; DGKB [PMID 1333955, 1644792, 2167438, 2175712, 2550068, 2841328 and 32 more]; DGKD [PMID 1333955, 1644792, 2167438, 2175712, 2550068, 2841328 and 32 more]; DGKG [PMID 1333955, 1644792, 2167438, 2175712, 2550068, 2841328 and 32 more]; DGKH [PMID 1333955, 1644792, 2167438, 2175712, 2550068, 2841328 and 32 more]; DGKI [PMID 1333955, 1644792, 2167438, 2175712, 2550068, 2841328 and 32 more]; DGKQ [PMID 1333955, 1644792, 2167438, 2175712, 2550068, 2841328 and 32 more]; DGKZ [PMID 1333955, 1644792, 2167438, 2175712, 2550068, 2841328 and 32 more]; IMPA1 [PMID 1377913, 1644792, 2167438, 2906139, 7607669, 7612006 and 19 more]; IMPA2 [PMID 1377913, 1644792, 2167438, 2906139, 7607669, 7612006 and 19 more]; INPP1 [PMID 1644792, 2167438, 2906139, 7607669, 7612006, 7633416 and 18 more]; INPP5A [PMID 1333955, 1644792, 1718960, 2167438, 2550068, 2841328 and 48 more]; INPP5B [PMID 1333955, 1644792, 1718960, 2167438, 2550068, 2841328 and 47 more]; INPP5D [PMID 1644792, 2167438, 2906139, 7607669, 7612006, 7633416 and 27 more]; INPP5E [PMID 1644792, 2167438, 2906139, 7607669, 7612006, 7633416 and 27 more]; INPPL1 [PMID 1644792, 2167438, 2906139, 7607669, 7612006, 7633416 and 27 more]; ITPKA [PMID 1333955, 1644792, 1654894, 2167438, 2550068, 2841328 and 37 more]; ITPKC [PMID 1333955, 1644792, 1654894, 2167438, 2550068, 2841328 and 36 more]; LPL [PMID 1644792, 1969408, 2167438, 7607669, 7612006, 7633416 and 17 more]; SELENOI [PMID 1644792, 2167438, 7607669, 7612006, 7633416, 7789993 and 17 more]; SYNJ1 [PMID 1333955, 1644792, 1718960, 2167438, 2550068, 2841328 and 48 more].
PLCG1 controls consumption of 1-phosphatidyl-1D-myo-inositol 4,5-bisphosphate [PMID 1644792, 2167438, 7486687, 7607669, 7612006, 7633416 and 27 more]; 1-phosphatidyl-1D-myo-inositol 4-phosphate(3-) [PMID 1644792, 2167438, 7607669, 7612006, 7633416, 7789993 and 16 more]; 1-phosphatidyl-1D-myo-inositol(1-) [PMID 1644792, 2167438, 7607669, 7612006, 7633416, 7789993 and 16 more].
PLCG1 controls production of 1D-myo-inositol 1,4,5-trisphosphate(6-) [PMID 1333955, 1644792, 2167438, 2550068, 2841328, 7607669 and 32 more]; 1D-myo-inositol 1,4-bisphosphate(4-) [PMID 1644792, 2167438, 7607669, 7612006, 7633416, 7789993 and 16 more]; 1D-myo-inositol 1-phosphate(2-) [PMID 1644792, 2167438, 7607669, 7612006, 7633416, 7789993 and 16 more]; diglyceride [PMID 1644792, 2167438, 7486687, 7607669, 7612006, 7612269 and 31 more].